SCH 14988
Homo sapiens, Comparative Toxicogenomics Database, MeSH C107087

SCH 14988 results in increased expression of mRNA:
- CSF3 (PMID 9226180)

Effects on cell and tissue processes:
- SCH 14988 results in increased positive regulation of granulocyte colony-stimulating factor production, in Blood, Leukocytes, Mononuclear (PMID 9226180)
